# SHPK
Type: protein
Organism: Homo sapiens
Identifier: Q9UHJ6
Protein name: Sedoheptulokinase

Targets:
- SHPK down-regulates the quantity of sedoheptulose (small molecule) by chemical modification. PMID 22682222
- SHPK up-regulates the quantity of sedoheptulose 7-phosphate (small molecule) by phosphorylation. PMID 22682222